20-hydroxy-8,9-epoxy-(5Z,11Z,14Z)-eicosatrienoate (cpd37717) in ModelSEED biochemistry

formula C20H31O4, charge -1; SMILES O=C([O-])CCC/C=C\CC1OC1C/C=C\C/C=C\CCCCCO; InChIKey IJXQUCAFIAUOCV-CWNYAIHGSA-M

Synonyms: (5Z)-7-{3-[(2Z,5Z)-11-hydroxyundeca-2,5-dien-1-yl]oxiran-2-yl}hept-5-enoate; 20,8(9)-HEET(1-); 20-hydroxy-8,9-epoxy-(5Z,11Z,14Z)-icosatrienoate; 8,9-epoxy-20-hydroxy-(5Z,11Z,14Z)-eicosatrienoate

ChEBI 137474

Formed in:
- O2 + 8,9-EET + reduced [NADPH--hemoprotein reductase] <=> H2O + H+ + 20-hydroxy-8,9-epoxy-(5Z,11Z,14Z)-eicosatrienoate + oxidized [NADPH--hemoprotein reductase] (rxn53530)
- O2 + 20-HETE + reduced [NADPH--hemoprotein reductase] <=> H2O + H+ + 20-hydroxy-8,9-epoxy-(5Z,11Z,14Z)-eicosatrienoate + oxidized [NADPH--hemoprotein reductase] (rxn55762)